# Thimerosal (JAN/USP)
KEGG drug D00864
Also called: Thiomersal (INN); Merthiolate (TN)

Properties:
* Formula: C9H9HgO2S. Na
* Exact mass: 405.9927
* Mol weight: 404.82

Efficacy:
* Disinfectant (topical), Pharmaceutic aid (preservative)

Classification:
* Anatomical Therapeutic Chemical (ATC) classification > D DERMATOLOGICALS > D08 ANTISEPTICS AND DISINFECTANTS > D08A ANTISEPTICS AND DISINFECTANTS > D08AK Mercurial products > D08AK06 Thiomersal

Comment:
* Mercury compound
* ATC code: D08AK06

Cross-references:
* CAS: 54-64-8
* PubChem: 7847929
* ChEBI: 9546
* J-GLOBAL: J1.370F
